Events in order:
1. Molecular initiating event: Formation, Pro-mutagenic DNA Adducts [molecular level]
2. Key event: Increase, DNA damage [molecular level]
3. Key event: Increase, Mitochondrial dysfunction [cellular level]
4. Key event: Increase, Reactive oxygen species [cellular level]
5. Key event: Increase, Oxidative Stress [molecular level]
6. Key event: Increase, Inflammation [cellular level]
7. Key event: Increase, Cell death [cellular level]
8. Key event: Occurrence, renal proximal tubular necrosis [tissue level]
9. Adverse outcome: Increased, Kidney Failure [population level]

Causal links:
- Formation, Pro-mutagenic DNA Adducts leads to Increase, DNA damage (adjacent, evidence high, quantitative understanding high)
- Increase, DNA damage leads to Increase, Mitochondrial dysfunction (adjacent, evidence high, quantitative understanding high)
- Increase, Mitochondrial dysfunction leads to Increase, Reactive oxygen species (adjacent, evidence moderate, quantitative understanding moderate)
- Increase, Reactive oxygen species leads to Increase, Oxidative Stress (adjacent, evidence high, quantitative understanding high)
- Increase, Oxidative Stress leads to Increase, Inflammation (adjacent, evidence moderate, quantitative understanding moderate)
- Increase, Inflammation leads to Increase, Cell death (adjacent, evidence moderate, quantitative understanding moderate)
- Increase, Cell death leads to Occurrence, renal proximal tubular necrosis (adjacent, evidence high, quantitative understanding high)
- Occurrence, renal proximal tubular necrosis leads to Increased, Kidney Failure (adjacent, evidence moderate, quantitative understanding moderate)

Prototypical stressors: Cisplatin (CAS 15663-27-1); Oxaliplatin (CAS 61825-94-3); Carboplatin (CAS 41575-94-4)

Taxa (evidence): human (high), rat (high), mouse (high)

Name: DNA adduct formation leading to kidney failure
Adverse outcome pathway 472, AOP-Wiki

Abstract:
This Adverse Outcome Pathway (AOP) depicts a possible sequence of key events that associate how DNA adduct formation caused by platinum anticancer drugs can induce tubular necrosis, resulting in the occurrence of kidney failure as the adverse outcome (AO). Currently, cisplatin, carboplatin and oxaliplatin are the three most utilised Pt-based drugs used globally for the treatment of cancer. The cytotoxicity of these agents are primarily determined by their DNA adducts. Increased intracellular concentrations following uptake of platinum anticancer agents into the nephron, mostly by proximal convoluted tubules, evoking a cascade of negative cellular responses that can cause tubular necrosis, potentially resulting in kidney failure. The aquation of platinum anticancer agents following cellular uptake produces electrophilic intermediates that covalently bind to nucleophilic sites on DNA to form adducts that represent the molecular initiating event (MIE). The nephrotoxic response following the formation of DNA adducts leads to DNA damage (KE1) and mitochondrial dysfunction (KE2). These events promote the release of reaction oxygen species (ROS) (KE3) to induce oxidative stress (KE4), causing cell death (KE5) and inflammation (KE6). As these cells detach from the basement membrane, they are deposited in the tubular lumen. Tubular obstruction and inflammatory responses to proximal tubule insult can cause secondary toxicity and tubular necrosis (KE7), further amplifying kidney injury and a progressive decline of function, finally resulting in kidney failure (AO). This information is primarily based on mechanisms of actions previously described in cited literature sources and intended as a resource template for AOP development and data organization. The primary species of this AOP is humans, most often observed following chemotherapeutic intervention when treating a range of tumours and multiple malignancies; supported by data with potential applicability for other species.

Background:
DNA adduct formation leading to kidney failure
This Adverse Outcome Pathway (AOP) details the sequence of key events (KE) that connect DNA adduct formation to kidney failure. Platinum (Pt)-based antineoplastics that are routinely utilized as anticancer agents for the effective treatment of multiple cancer types, including breast, cervical, oesophageal, bladder, small cell lung and testicular cancer (1), can function as chemical stressors for the described pathway. Currently, cisplatin, carboplatin and oxaliplatin are the three most utilised Pt-based drugs used globally for the treatment of cancer, all possessing a similar chemical structure consisting of platinum, carrier and leaving groups, undergoing similar mechanisms of cytotoxicity. Renowned for being one of the most potent and effective chemotherapeutics available, preventing cancerous cells from multiplying by binding DNA strands, clinical application of Pt anticancer agents remains limited due to the moderate to life-threating severity of their adverse side effects, such as neurotoxicity, hepatoxicity, ototoxicity, cardiotoxicity and myelosuppression and dose-limiting nephrotoxicity (1, 2).
Nephrotoxicity associated with platinum antineoplastic chemotherapeutic intervention
Within the kidney, the proximal tubular cells are most sensitive to the toxic effects of Pt-based drugs. They are responsible for the reabsorption of most nutrients and low molecular weight proteins, and approximately 70% of filtered solutes and water. Furthermore, they use active transport to clear the blood of toxic side products and drug compounds. Uptake of these compounds takes place at the basolateral side of the cells which is exposed to the blood. After entering the cells compounds are again secreted at the apical side of the cells into the kidney filtrate and leave the body with the urine. The toxicity of xenobiotics is directly related to their exposure to proximal tubule cells, their uptake through transport proteins like the SLC22A2/organic cation transporter 2 (OCT2), there reactivity in the cytoplasm and secretion through efflux transporters like multi-antimicrobial extrusion protein transporter-1 (MATE1) and multidrug resistance-associated protein 2 (MRP2) (3). This also implies that (genetic) variations in drug transporter activity can have implications in an individual’s susceptibility to (Pt)-based antineoplastics (4). Over time, several generations of Pt-based antineoplastics have been developed to make this group of compounds less nephrotoxic. Cisplatin was the first generation of Pt-based antineoplastics approved by the U.S. Food and Drug administration (FDA) in 1978. Classified as an alkylating agent, cisplatin was shown to inhibit cell division of bacteria and was developed as a treatment for mesotheliomas (5). However, issues arose following reports of cisplatin-induced nephrotoxicity, most notably the prevalence of acute kidney injury (AKI) and acute tubular necrosis (ATN) following treatment (6, 7). This increased susceptibility to severe nephrotoxicity during these early clinical trials led to the revision of cisplatin as an applicable chemotherapeutic agent. Therefore, much of the initial attempts of Pt drug development was to determine less-toxic analogues of cisplatin that retained similar levels of anticancer activity. The second-generation Pt drug, carboplatin, was developed to decrease the dose-limiting toxicity of cisplatin. Carboplatin’s mechanism of action is similar to that of cisplatin, however it was shown to have fewer and less severe side effects (8), benefiting from a reduced aquation rate due to its bidentate cyclobutane dicarboxylate ligand (9), and later approved by the FDA for use in 1989. Due to its decreased nephrotoxicity, carboplatin was identified as a more suitable option for aggressive, high-dose chemotherapy. However, carboplatin was also dose-limited following reports of cumulative anaemia and myelosuppression (10). Carboplatin is also a nephrotoxic drug, albeit much lower compared to cisplatin due to its increased stability (11). Nephrotoxicity had been reported in patients treated with intraperitoneal carboplatin, high-dose carboplatin, or in combination with other drugs (12), with AKI also shown to occur within days and often only partially reversible (13). The third-generation Pt drug oxaliplatin was developed to overcome both cisplatin and carboplatin toxicity. Oxaliplatin possesses a Pt complex with (1R,2R)-1,2-diaminocyclohexane (DACH) ligand and oxalate functioning as a leaving group. The bidentate oxalate considerably decreases the reactivity of oxaliplatin, limiting toxicity (14). However, although less nephrotoxic than both cisplatin and carboplatin, oxaliplatin can still induce proximal tubular cell damage (15). Furthermore, oxaliplatin has also been reported to cause several forms of nephrotoxicity, such as kidney tubular vacuolization (16) and acidosis (17-19). Despite the reduced incidence of nephrotoxicity, carboplatin and oxaliplatin, along with cisplatin, have all been reported to induce AKI and thrombotic microangiopathy (20).
References
1. Oun R, Moussa YE, Wheate NJ. The side effects of platinum-based chemotherapy drugs: a review for chemists. Dalton Trans. 2018;47(19):6645-53.
2. Markman M. Toxicities of the platinum antineoplastic agents. Expert Opin Drug Saf. 2003;2(6):597-607.
3. McSweeney KR, Gadanec LK, Qaradakhi T, Ali BA, Zulli A, Apostolopoulos V. Mechanisms of Cisplatin-Induced Acute Kidney Injury: Pathological Mechanisms, Pharmacological Interventions, and Genetic Mitigations. Cancers (Basel). 2021;13(7).
4. Zazuli Z, Vijverberg S, Slob E, Liu G, Carleton B, Veltman J, et al. Genetic Variations and Cisplatin Nephrotoxicity: A Systematic Review. Front Pharmacol. 2018;9:1111.
5. Brown A, Kumar S, Tchounwou PB. Cisplatin-Based Chemotherapy of Human Cancers. J Cancer Sci Ther. 2019;11(4).
6. DeConti RC, Toftness BR, Lange RC, Creasey WA. Clinical and pharmacological studies with cis-diamminedichloroplatinum (II). Cancer Res. 1973;33(6):1310-5.
7. Eustace P. History and development of cisplatin in the management of malignant disease. Cancer Nurs. 1980;3(5):373-8.
8. Hydes PC, Russell MJ. Advances in platinum cancer chemotherapy. Advances in the design of cisplatin analogues. Cancer Metastasis Rev. 1988;7(1):67-89.
9. Calvert AH, Harland SJ, Newell DR, Siddik ZH, Jones AC, McElwain TJ, et al. Early clinical studies with cis-diammine-1,1-cyclobutane dicarboxylate platinum II. Cancer Chemother Pharmacol. 1982;9(3):140-7.
10. Suzuki K, Matsumoto K, Hashimoto K, Kurokawa K, Jinbo S, Suzuki T, et al. Carboplatin-based combination chemotherapy for testicular cancer: relationship among administration dose of carboplatin, renal function and myelosuppression. Hinyokika Kiyo. 1995;41(10):775-80.
11. Stewart DJ. Mechanisms of resistance to cisplatin and carboplatin. Crit Rev Oncol Hematol. 2007;63(1):12-31.
12. English MW, Skinner R, Pearson AD, Price L, Wyllie R, Craft AW. Dose-related nephrotoxicity of carboplatin in children. Br J Cancer. 1999;81(2):336-41.
13. Deray G, Ben-Othman T, Brillet G, Baumelou B, Gabarre J, Baumelou A, et al. Carboplatin-induced acute renal failure. Am J Nephrol. 1990;10(5):431-2.
14. Kidani Y, Inagaki K, Iigo M, Hoshi A, Kuretani K. Antitumor activity of 1,2-diaminocyclohexane--platinum complexes against sarcoma-180 ascites form. J Med Chem. 1978;21(12):1315-8.
15. Haschke M, Vitins T, Lude S, Todesco L, Novakova K, Herrmann R, et al. Urinary excretion of carnitine as a marker of proximal tubular damage associated with platin-based antineoplastic drugs. Nephrol Dial Transplant. 2010;25(2):426-33.
16. Joybari AY, Sarbaz S, Azadeh P, Mirafsharieh SA, Rahbari A, Farasatinasab M, et al. Oxaliplatin-induced renal tubular vacuolization. Ann Pharmacother. 2014;48(6):796-800.
17. Sonnenblick A, Meirovitz A. Renal tubular acidosis secondary to capecitabine, oxaliplatin, and cetuximab treatment in a patient with metastatic colon carcinoma: a case report and review of the literature. Int J Clin Oncol. 2010;15(4):420-2.
18. Negro A, Grasselli C, Galli P. Oxaliplatin-induced proximal renal tubular acidosis. Intern Emerg Med. 2010;5(3):267-8.
19. Linch M, Cunningham D, Mingo O, Stiles A, Farquhar-Smith WP. Renal tubular acidosis due to oxaliplatin. Ann Oncol. 2007;18(4):805-6.
20. Gupta S, Portales-Castillo I, Daher A, Kitchlu A. Conventional Chemotherapy Nephrotoxicity. Adv Chronic Kidney Dis. 2021;28(5):402-14 e1.

Development strategy:
This AOP is being developed as part of the ONTOX consortium. The aim of this consortium is to provide a generic strategy to create innovative new approach methodologies (NAMs) in order to predict systemic repeated dose toxicity effects that, upon combination with tailored exposure assessment, will enable human risk assessment. Part of this approach is the development of physiological maps, quantitative adverse outcome pathway networks and ontology frameworks. This project is funded by the European Union’s Horizon 2020 research and innovation programme under grant agreement No 963845. https://ontox-project.eu/project/
Within the ONTOX consortium in vitro test batteries are being developed to evaluate toxicity in the liver, (steatosis and cholestasis), kidneys (tubular necrosis and crystallopathy) and developing brain (neural tube closure and cognitive function defects). This AOP focusses on kidney tubular necrosis as a result of exposure to a DNA-adduct forming compound (Pt-based drugs).

Evidence for chemical initiation (Formation, Pro-mutagenic DNA Adducts):
An extensive database demonstrates the formation of AFB1-specific DNA adducts in many different systems and from several laboratories. In particular, Groopman’s lab and Essigman’s group, among others, have provided pivotal data to demonstrate the formation of these pro-mutagenic AFB1-induced DNA adducts (Croy and Wogan, 1981a,b; Croy et al., 1978; Groopman et al., 1992; Smela et al., 2002; Egner et al., 2006). Lutz (1987) summarized data from a thesis that measured tritiated DNA in liver following p.o. administration of tritiated AFB1 to male F344 rats over a range of doses, from 1 ng AFB1/kg bw to 104 ng AFB1/kg bw and the dose-response was reported to be linear; only limited experimental details are available for this dataset, which relied on less sophisticated and less specific analytical methods than are currently available.

Domain of applicability:
Mechanistic evidence for KEs and KERs in this AOP are predominantly sourced from rodent studies, namely mouse and rat, however, it has not yet been reported whether there are limits to the extractability of this AOP to other species and/or life stages. The described AOP presents an overview of the general mechanisms that lead to kidney failure in a range of species, including human, rat, mouse, and hamster.
This AOP can theoretically be applied to all-life stages to all organisms that are able to experience DNA-damage induced kidney failure, unless otherwise stated. There is a high amount of empirical support, with large swathes of studies available detailing the KEs and KERs, however there is limited information regarding the dose- and time-dependent response relationships of some of the stressors for this AOP. This is especially true concerning studies that investigate the measurable effects of the stressors in single studies. This AOP will require additional quantitative data before it can be considered for regulatory significance.

Essentiality of the key events:
There are many studies using pharmacological inhibitors, dominant-negative mutations, and genetic knockouts, along with blocking OCT2-mediated uptake, that demonstrate how obstructing upstream effectors of Pt drug-induced nephrotoxicity limits kidney injury. For example, limiting the cell death signalling that occurs following Pt drug administration via p53 activation can reduce apoptosis following DNA damage. P53-deficient mice showed clear resistance to cisplatin-induced kidney injury, showing only small increases to BUN and sCr following administration (1). Similarly, an in vitro study using primary renal proximal tubule epithelial cells (RPTECs) demonstrated that cisplatin-induced apoptosis is mediated by p53 and caspase 3 activation independent of either caspase 8, 9 or mitochondrial dysfunction (2). Pifithrin-α, a pharmacological inhibitor of p53, was used to suppress cisplatin-induced apoptosis in a dose-dependent manner, highlighting the role of early p53 phosphorylation and induction in cisplatin-induced cell death (3). Studies have shown that blocking the cell death pathways can alleviate Pt-drug-induced nephrotoxicity and kidney cell death. Knockout of both Fas and TNFR receptors in mice was shown to reduce apoptosis following cisplatin administration (4), whereas apoptotic and necrotic cell death was also reduced in TNFR2 deficient mice (5). Similarly, BUN and sCr levels could be preserved significantly in Bax-knockout mice (6). A decrease in apoptotic cells, tissue damage and cytochrome c release were also observed in these Bax-deficient mice. These findings were then replicated in vitro using primary cultures of proximal tubular cells prepared from these animals. Nutlin-3, an MDM2 antagonist, was also able to suppress mitochondrial events of apoptosis following cisplatin treatment, including Bax activation and cytochrome c release (7). Numerous studies have shown that antioxidants can be used to provide renoprotection by limiting ROS generation negative effects induced by oxidative stress. For example, reducing GSH levels has been shown to be effective at protecting against Pt-drug induced nephrotoxicity (8). The delivery of antioxidants that target the mitochondria can be used to prevent Pt-drug nephrotoxicity by decreasing toxic oxidative stress injury. A combinatory treatment using ebselen and allopurinol, a xanthine oxidase inhibitor, significantly diminished ROS generation, preventing cisplatin-induced nephrotoxicity in rats (9). Similarly, dimethylthiourea, a hydroxyl radical scavenger, prevented increases to BUN and sCr levels and reduced apoptosis, whilst maintaining ATP content, electrochemical potential, NAPDH and GSH levels following cisplatin administration (10). Inhibition of the inflammatory response by IL-10 and suppression of TNFα have been shown to protect the kidneys when administering Pt drugs. Blocking TNFα activity prevented the upregulation of a multitude of additional cytokines all shown to contribute to Pt drug nephrotoxicity (11). Salicylate, an anti-inflammatory agent, was also shown to ameliorate Pt drug nephrotoxicity via its inhibition of TNFα production (12). Together, these studies suggest that Pt-drug nephrotoxicity and kidney cell death can be ameliorated by targeting a multitude of pharmacologic, molecular, and genetic targets.
1. Wei Q, Dong G, Yang T, Megyesi J, Price PM, Dong Z. Activation and involvement of p53 in cisplatin-induced nephrotoxicity. Am J Physiol Renal Physiol. 2007;293(4):F1282-91.
2. Cummings BS, Schnellmann RG. Cisplatin-induced renal cell apoptosis: caspase 3-dependent and -independent pathways. J Pharmacol Exp Ther. 2002;302(1):8-17.
3. Jiang M, Yi X, Hsu S, Wang CY, Dong Z. Role of p53 in cisplatin-induced tubular cell apoptosis: dependence on p53 transcriptional activity. Am J Physiol Renal Physiol. 2004;287(6):F1140-7.
4. Tsuruya K, Ninomiya T, Tokumoto M, Hirakawa M, Masutani K, Taniguchi M, et al. Direct involvement of the receptor-mediated apoptotic pathways in cisplatin-induced renal tubular cell death. Kidney Int. 2003;63(1):72-82.
5. Ramesh G, Reeves WB. TNFR2-mediated apoptosis and necrosis in cisplatin-induced acute renal failure. Am J Physiol Renal Physiol. 2003;285(4):F610-8.
6. Wei Q, Dong G, Franklin J, Dong Z. The pathological role of Bax in cisplatin nephrotoxicity. Kidney Int. 2007;72(1):53-62.
7. Jiang M, Pabla N, Murphy RF, Yang T, Yin XM, Degenhardt K, et al. Nutlin-3 protects kidney cells during cisplatin therapy by suppressing Bax/Bak activation. J Biol Chem. 2007;282(4):2636-45.
8. Zunino F, Pratesi G, Micheloni A, Cavalletti E, Sala F, Tofanetti O. Protective effect of reduced glutathione against cisplatin-induced renal and systemic toxicity and its influence on the therapeutic activity of the antitumor drug. Chem Biol Interact. 1989;70(1-2):89-101.
9. Lynch ED, Gu R, Pierce C, Kil J. Reduction of acute cisplatin ototoxicity and nephrotoxicity in rats by oral administration of allopurinol and ebselen. Hear Res. 2005;201(1-2):81-9.
10. Sheu SS, Nauduri D, Anders MW. Targeting antioxidants to mitochondria: a new therapeutic direction. Biochim Biophys Acta. 2006;1762(2):256-65.
11. Ramesh G, Reeves WB. TNF-alpha mediates chemokine and cytokine expression and renal injury in cisplatin nephrotoxicity. J Clin Invest. 2002;110(6):835-42.
12. Ramesh G, Reeves WB. Salicylate reduces cisplatin nephrotoxicity by inhibition of tumor necrosis factor-alpha. Kidney Int. 2004;65(2):490-9.

Weight of evidence:
Scientific evidence linking nephrotoxicity caused by Pt anticancer agents with kidney failure is robust and dependable. However, the MIE is not specific for nephrotoxicity as it has also been well documented for a range of adverse effects in other pathologies. The site of toxicity can also be determined by the kinetics of the individual stressors, often determined by the respective transporters they use to enter the cell and the number of mitochondria present. There are presently no reported alternative mechanisms that deviate from the postulated AOP, however additional contributors to off-target effects within the AOP should not be excluded.
This AOP is only a qualitative description of the pathway and does not presently include quantitative information on dose-response relationships. There are studies available for each of the KEs and KERs to provide empirical support for this AOP, however there remains a lack of substantial information on the dose-response relationships for some of the individual stressors. As such there is also no singular study that measures all reported KEs simultaneously following exposure to a variety of doses, impeding the capacity to perform a highly accurate dose-response and concordance analysis. Further research will be required to provide an improved quantitative understanding of dose-response relationships between upstream and downstream KEs.

Known modulating factors:
Modulating Factor (MF) | Influence or Outcome | KER(s) involved
| |

Quantitative considerations:
Weight of evidence (WoE) analysis indicates that many KERs still lack conclusive experimental evidence, especially toward indicating biological plausibility definitively linking downstream to upstream KEs within individual studies. However, analysis of experimental data supports the overall AOP framework. This AOP should remain considered as a qualitative contribution until quantitative data can be ascertained toward investigating dose-response relationships.
Some quantitative connections have been detailed between upstream KEs, however the variation of both the testing models and posology utilized restricts the possibility to draw comparisons between studies. Due to this, it is evidently more obstinate to assess quantitative relationships between later downstream KEs. Optimally, future efforts to strengthen WoE should aim to rely on data from a singular system type that demonstrates exposure to a stressor that would correlate with changes observed for all described KEs.

Potential applications:
The described AOP aims to deliver a mechanistic framework toward the advancement of in vitro assays that proficiently predict quantitative points of departure toward nephrotoxicity safety assessment. These assays could potentially form part of an integrated testing strategy to reduce the need for repeated dose toxicity studies. Producing quantitative data by measuring all KEs in a singular model following repeated, long-term exposure to a variety of concentrations of these chemical initiators could also expedite the advancement of computational predictive approaches. With prospective overlap between KEs, this AOP could provide further connections for expansive AOP networks toward modelling nephrotoxicity and kidney failure.